Purine metabolism; rn00670 One carbon pool by folate; rn01100 Metabolic pathways; rn01110 Biosynthesis of secondary metabolites in Acinetobacter baumannii ATCC 19606 = CIP 70.34 = JCM 6841
Subsystem of Curated model of A. baumannii ATCC 19606 (BioModels MODEL2406250008), a genome-scale metabolic model of Acinetobacter baumannii ATCC 19606 = CIP 70.34 = JCM 6841. It holds 2 reactions and 3 genes.

1. 10-Formyltetrahydrofolate:5'-phosphoribosylglycinamide formyltransferase, EC 2.1.2.2
   5'-Phosphoribosylglycinamide + 10-Formyltetrahydrofolate -> 5'-Phosphoribosyl-N-formylglycinamide + Tetrahydrofolate  (cytoplasm)
   Genes: PROKKA_01997 or PROKKA_03202

2. 10-Formyltetrahydrofolate:5'-phosphoribosyl-5-amino-4-imidazolecarboxamide formyltransferase, EC 2.1.2.3
   1-(5'-Phosphoribosyl)-5-amino-4-imidazolecarboxamide + 10-Formyltetrahydrofolate <-> 1-(5'-Phosphoribosyl)-5-formamido-4-imidazolecarboxamide + Tetrahydrofolate  (cytoplasm)
   Genes: PROKKA_02455

Genes: PROKKA_01997, PROKKA_03202, PROKKA_02455